Characterised fungal biosynthetic genes: panepoxydone (FunBGCs)

Organism: Panus rudis CGMCC 5.34

Genes, in cluster order
- panG (WJQ78193.1): glucose-methanol-choline family oxidoreductase PanG

References: PMID 37852936